IRAK1 recruits IKK complex upon TLR7/8 or 9 stimulation

Organism: Homo sapiens
Source: Reactome R-HSA-975144

The role of IRAK1 kinase activity in the activation of NF-kappa-B by IL-1/TLR is still uncertain. It has been shown that a kinase-dead IRAK1 mutants can still activate NF-kappa-B. Furthermore, stimulation of IRAK1-deficient I1A 293 cells with LMP1 (latent membrane protein 1- a known viral activator of NF-kappa-B) leads to TRAF6 polyubiquitination and IKKbeta activation [Song et al 2006]. On the other hand, IRAK1 enhances p65 Ser536 phosphorylation [Song et al 2006] and p65 binding to the promoter of NF-kappa-B dependent target genes [Liu G et al 2008].
IRAK1 has also been shown to be itself Lys63-polyubiquitinated (probably by Pellino proteins, which have E3 ligase activity). Mutation of the ubiquitination sites on IRAK1 prevented interaction with the NEMO subunit of IKK complex and subsequent IL-1/TLR-induced NF-kappa-B activation [Conze et al 2008]. These data suggest that kinase activity of IRAK1 is not essential for its ability to activate NF-kappa-B, while its Lys63-polyubuquitination allows IRAK1 to bind NEMO thus facilitating association of TRAF6 and TAK1 complex with IKK complex followed by induction of NF-kappa-B.
Upon IL-1/TLR stimulation IRAK1 protein can undergo covalent modifications including phosphorylation [Kollewe et al 2004], ubiquitination [Conze DB et al 2008] and sumoylation [Huang et al 2004]. Depending upon the nature of its modification, IRAK1 may perform distinct functions including activation of IRF5/7 [Uematsu et al 2005, Schoenemeyer et al 2005], NF-kappa-B [Song et al 2006], and Stat1/3 [Huang et al 2004, Nguyen et al 2003].
PMID: 16477006, 12856330, 18276832, 14661019, 18347055, 14625308, 15695821, 15767370

Part of: TRAF6 mediated induction of NFkB and MAP kinases upon TLR7/8 or 9 activation

Steps in order:

1. Pellino binds hp-IRAK1:TRAF6 upon TLR7/8 or 9 activation
Inputs: TRAF6:hp-IRAK1 [endosome membrane] + p-Pellino-1,2,(3) [cytosol]
Outputs: TRAF6:hp-IRAK1:Pellino [endosome membrane]
Pellino isoforms -1, 2 and 3 have been shown to interact with IRAK1 and IRAK4 (Jiang et al. 2003, Strellow et al. 2003, Butler et al. 2005, 2007). It has been also reported that Pellino-1 forms a complex with TRAF6, but not TAK1 or IL1R (Jiang et al. 2003), suggesting that Pellino-1 function as intermediate complex with IRAK1 in the propagation of signal from the activated receptor to activation of TAK1.
All Pellino isoforms function as E3 ubiquitin ligases in conjunction with several different E2-conjugating enzymes - Ubc13-Uev1a, UbcH4, or UbcH5a/5b.(Schauvliege R et al. 2006, Butler MP et al. 2007, Ordureau A et al. 2008). Their C-terminus contains a RING-like domain which is responsible for IL1-induced Lys63-linked polyubiquitination of IRAK1 in vitro.
Where:
  TRAF6:hp-IRAK1 = complex of p-2S,S376,T,T209,T387-IRAK1, TRAF6
  p-2S,S376,T,T209,T387-IRAK1: with O-phospho-L-threonine at 387, O-phospho-L-serine at 376, O-phospho-L-threonine at 209, 2 x O-phospho-L-serine, O-phospho-L-threonine
  p-Pellino-1,2,(3) = any of p-PELI1, p-PELI2, p-PELI3
  p-PELI1: with phosphorylated residue
  p-PELI2: with phosphorylated residue
  p-PELI3: with phosphorylated residue
  TRAF6:hp-IRAK1:Pellino = complex of TRAF6:hp-IRAK1, p-Pellino-1,2,(3)
PMID: 16884718, 17675297, 18326498, 12496252, 19022706, 12860405, 15917247, 17997719
Follows, from another pathway: Dissociation of hp-IRAK1:TRAF6 from the activated TLR:oligo-Myd88:TIRAP:p-IRAK4 complex (in MyD88:MAL(TIRAP) cascade initiated on plasma membrane)
Leads to: step 2

2. IRAK1 phosphorylates Pellino upon TLR7/8 or 9 activation
Inputs: TRAF6:hp-IRAK1:Pellino [endosome membrane] + ATP [cytosol]
Outputs: p-Pellino:hp-IRAK1:TRAF6 [endosome membrane] + ADP [cytosol]
Catalysed by: TRAF6:hp-IRAK1:Pellino [endosome membrane], protein kinase activity (active unit: p-2S,S376,T,T209,T387-IRAK1)
Both IRAK1 and IRAK4 were shown to phosphorylate Pellino isoforms in vitro. The phosphorylation of Pellino proteins is a necessary step in enhancing of their E3 ubiquitin ligase activity. It remains unclear whether IRAK1(as shown here), IRAK4, or both protein kinases mediate the activation of Pellino isoforms in vivo.
Where:
  p-Pellino:hp-IRAK1:TRAF6 = complex of TRAF6:hp-IRAK1, p-Pellino-1,2,(3)
PMID: 17675297, 19264966, 17997719
Leads to: step 3

3. Pellino ubiquitinates hp-IRAK1 upon TLR7/8 or 9 activation
Inputs: p-Pellino:hp-IRAK1:TRAF6 [endosome membrane] + K63polyUb [cytosol] + UBE2N:UBE2V1 [cytosol]
Outputs: K63-linked poly-Ub-p-3S,3T-IRAK1:TRAF6 [endosome membrane] + p-Pellino-1,2,(3) [cytosol] + UBE2N:UBE2V1 [cytosol]
Catalysed by: p-Pellino:hp-IRAK1:TRAF6 [endosome membrane], ubiquitin-ubiquitin ligase activity (active unit: p-Pellino-1,2,(3))
IL1 induces the poly-ubiquitination and degradation of IRAK1. This was believed to be K48-linked polyubiquitination, targeting IRAK1 for proteolysis by the proteasome, but recently IL-1R signaling has been shown to lead to K63-linked polyubiquitination of IRAK1 (Windheim et al. 2008; Conze et al. 2008), and demonstrated to have a role in the activation of NF-kappaB. IRAK1 is ubiquitinated on K134 and K180; mutation of these sites impairs IL1R-mediated ubiquitylation of IRAK1 (Conze et al. 2008). Some authors have proposed a role for TRAF6 as the E3 ubiquitin ligase that catalyzes polyubiquitination of IRAK1 (Conze et al. 2008) but this view has been refuted (Windheim et al. 2008; Xiao et al. 2008). There is stronger agreement that Pellino proteins have a role as IRAK1 E3 ubiquitin ligases.
Pellino1-3 possess E3 ligase activity and are believed to directly catalyse polyubiquitylation of IRAK1 (Xiao et al. 2008; Butler et al. 2007; Ordureau et al. 2008). They are capable of catalysing the formation of K63- and K48-linked polyubiquitin chains; the type of linkage is controlled by the collaborating E2 enzyme. All the Pellino proteins can combine with the E2 heterodimer UBE2N:UBE2V1 (Ubc13:Uev1a) to catalyze K63-linked ubiquitylation (Ordureau et al. 2008).
Where:
  UBE2N:UBE2V1 = complex of UBE2V1, UBE2N(1-152)
  K63-linked poly-Ub-p-3S,3T-IRAK1:TRAF6 = complex of TRAF6, K63polyUb-hp-IRAK1 {O-phospho-L-threonine at 209, O-phospho-L-serine at 376, O-phospho-L-threonine at 387, O-phospho-L-threonine, 2 x O-phospho-L-serine, ubiquitinylated lysine at 134, ubiquitinylated lysine at 180}
PMID: 16884718, 17675297, 18326498, 18180283, 18347055, 19022706, 17997719
Leads to: step 4

4. NEMO subunit of IKK complex binds to activated IRAK1 upon stimulation of TLR7/8 or 9
Inputs: K63-linked poly-Ub-p-3S,3T-IRAK1:TRAF6 [endosome membrane] + CHUK:IKBKB:IKBKG [cytosol]
Outputs: TRAF6:K63-linked polyUb p-IRAK1:IKK complex [endosome membrane]
NF-kappa-B essential modulator (NEMO, also known as IKKG abbreviated from Inhibitor of nuclear factor kappa-B kinase subunit gamma) is the regulatory subunit of the IKK complex which phosphorylates inhibitors of NF-kappa-B leading to dissociation of the inhibitor/NF-kappa-B complex. NEMO binds to K63-pUb chains (Ea et al. 2006; Wu et al. 2006), linking K63-pUb-hp-IRAK1 with the IKK complex. Models of IL-1R dependent activation of NF-kappaB suggest that the polyubiquitination of both TRAF6 and IRAK1 within a TRAF6:IRAK1 complex and their subsequent interactions with the TAK1 complex and IKK complex respectively brings these complexes into proximity, facilitating the TAK1-catalyzed activation of IKK (Moynagh, 2008).
Where:
  CHUK:IKBKB:IKBKG = complex of CHUK, IKBKG, IKBKB
  TRAF6:K63-linked polyUb p-IRAK1:IKK complex = complex of K63-linked poly-Ub-p-3S,3T-IRAK1:TRAF6, CHUK:IKBKB:IKBKG
PMID: 18180283, 16603398, 18347055, 19022706, 16547522

Participating genes (10): CHUK, IKBKB, IKBKG, IRAK1, PELI1, PELI2, PELI3, TRAF6, UBE2N, UBE2V1